SB 222200
Type: synthetic organic

Targets:
NK3 receptor [TACR3] (antagonist; pIC50 7.7; human; PMID 10992004)
NK3 receptor [TACR3] (antagonist; pKi 6.6-8.4; human; PMID 11226387, 10992004)